Reaction: (Z)-but-2-enal (MNXM1364432) + NADPH (MNXM738702) = NADP(+) (MNXM5) + butan-2-ol (MNXM731152)
Not balanced or not checked.

The same reaction in each source database:
- ModelSEED: NADP + 1-methyl-1-propanol = NADPH + 3 H+ + (Z)-but-2-enal

Names: alcohol dehydrogenase [NAD(P)+]; ALCOHOL-DEHYDROGENASE-NADP+-RXN.c.metaexp.CPD-326_CPD-7600_NADP_NADPH; alcohol dehydrogenase [NAD(P)]; alcohol:NAD(P)+ oxidoreductase; aldehyde reductase (NADPH/NADH); retinal reductase; alcohol dehydrogenase [NAD(P)(+)]
EC numbers: 1.1.1.71 (alcohol dehydrogenase [NAD(P)(+)])
Source identifiers: ModelSEED rxn36050
MetaNetX MNXR181385
